Organism: Homo sapiens
Source: DisGeNet, disease

Members (15):
ATF7IP, BUB1B, CD9, DMRT1, DPPA3, ERCC1, ERCC4, GDF3, KITLG, NANOG, PHC1, POU5F1, SCNN1A, SLC2A3, TRIP13

Category: Neoplasms, Embryonal and Mixed